Pathway: glycogen degradation
Organism: Escherichia coli (strain K12 / MC4100 / BW2952)

Class: Glycan degradation

Member: Glycogen debranching enzyme, gene glgX (BWG_3123), UniProt C4ZVY1, EC 3.2.1.196
  Hydrolysis of (1->6)-alpha-D-glucosidic linkages to branches with degrees of polymerization of three or four glucose residues in limit dextrin.
  Function: Removes maltotriose and maltotetraose chains that are attached by 1,6-alpha-linkage to the limit dextrin main chain, generating a debranched limit dextrin.
  Evidence for the pathway: by sequence model
